UBE2E2-DT (Homo sapiens): relations recorded in Comparative Toxicogenomics Database

UBE2E2-DT is affected by S-(1,2-dichlorovinyl)-L-cysteine [PMID 35811015]; lipopolysaccharide [PMID 35811015].